The Two-dimensional Metalic Nanofluidic Molybdenum disulfide, MoS2 Membrane (MoS2M) Family (TC 1.D.147)

Transporter Classification Database family. Class 1: Channels/Pores; subclass 1.D: Non-Ribosomally Synthesized Channels.

The Two-dimensional Metalic Nanofluidic Molybdenum disulfide, MoS2 Membrane (MoS2M) Family Molybdenum disulfide (MoS2) can be used to harvest osmotic energy. Exploration of the application and viability of MoS2 in a robust macroscopic-scale two-dimensional (2D) nanofluidic membrane and acquisition of fundamentals of how the phase structure influences the power generation process have been studied. (Zhu et al. 2021 showed that robust and stable composite membranes made up of 2D metallic MoS2 can act as high-performance osmotic power generators. Both experimental and simulation results revealed that the higher electron density of metallic MoS2 increases the affinity of cations for the surface, which confers upon the system excellent ion selectivity and high ionic flux. Through these transmembrane structures, selective ion diffusion can occur.